A KEGG ortholog group

[Functional classification]
KEGG Orthology (KO) > Brite Hierarchies > Protein families: genetic information processing > Membrane trafficking
KEGG Orthology (KO) > Brite Hierarchies > Protein families: genetic information processing > Mitochondrial biogenesis
Membrane trafficking > Autophagy > Mitophagy > Other mitophagy associated  proteins
Mitochondrial biogenesis > Mitochondrial quality control factors > Mitophagy factors > Other mitophagy factors

Name of this ortholog: FUN14 domain-containing protein 2
KEGG ortholog K24308
Symbol: FUNDC2

[Genes in model organisms]
Homo sapiens (human): FUNDC2
Mus musculus (house mouse): Fundc2, Fundc2b
Rattus norvegicus (rat): Fundc2, Fundc2b
Danio rerio (zebrafish): fundc2

[References]
Ma Q et al. Mitochondrial PIP3-binding protein FUNDC2 supports platelet survival via AKT signaling pathway. Cell Death Differ 26:321-331 (2019) doi:10.1038/s41418-018-0121-8
